BMS453
Homo sapiens, Comparative Toxicogenomics Database, MeSH C402892

Interactions in context:
- BMS453 inhibits the reaction [Tretinoin inhibits the reaction [Calcitriol results in increased expression of CYP24A1 mRNA]] (PMID 16289102)
- BMS453 inhibits the reaction [Tretinoin results in increased expression of RARB mRNA] (PMID 16289102)
